Pathway: methylglyoxal degradation
Organism: Shewanella baltica (strain OS155 / ATCC BAA-1091)

Class: Secondary metabolite metabolism

Sub-pathway: (R)-lactate from methylglyoxal
Step 2 of 2: Hydroxyacylglutathione hydrolase, gene gloB (Sbal_1996), UniProt A3D437, EC 3.1.2.6
  an S-(2-hydroxyacyl)glutathione + H2O = a 2-hydroxy carboxylate + glutathione + H(+) [RHEA:21864]
  Cofactors: Zn(2+)
  Evidence for the pathway: by sequence model
